Reaction: Petunidin-3-(p-coumaroyl)-rutinoside-5-glucoside <=> Malvidin-3-(p-coumaroyl)-rutinoside-5-glucoside
KEGG reaction R07906

[Equation]
Petunidin-3-(p-coumaroyl)-rutinoside-5-glucoside <=> Malvidin-3-(p-coumaroyl)-rutinoside-5-glucoside

[Compounds]
- Petunidin-3-(p-coumaroyl)-rutinoside-5-glucoside (C16295, C43H49O23)
- Malvidin-3-(p-coumaroyl)-rutinoside-5-glucoside (C16296, C44H51O23)

[Substrate-product pairs]
- Petunidin-3-(p-coumaroyl)-rutinoside-5-glucoside / Malvidin-3-(p-coumaroyl)-rutinoside-5-glucoside (RC00392)

[Pathways]
- Anthocyanin biosynthesis (map00942)

[Enzymes]
- (EC 2.1.1.-)

[Comment]
- anthocyanin 3',5'-methyltransferase
